Target: MT-CO3
Organism: Homo sapiens
Identifier: P00414
Protein name: Cytochrome c oxidase subunit 3

Regulation collected from pathway and interaction resources:
- Binding partners, no direction known: SNCA [HPRD, Lit-BM-17; PMID 12059041]

Intercellular roles and location: intracellular, transmembrane